4-(B-D-ribofuranosyl)aminobenzene 5'-phosphate (cpd15830) in ModelSEED biochemistry

formula C11H14NO7P, charge -2, mass 303.0

BiGG Brfap

Formed in:
- H+ + PRPP + ABEE <=> CO2 + PPi + 4-(B-D-ribofuranosyl)aminobenzene 5'-phosphate (rxn10446)
Consumed in:
- 2-Amino-4-hydroxy-6-hydroxymethyl-7-8-dihydropteridinediphosphate + 4-(B-D-ribofuranosyl)aminobenzene 5'-phosphate <=> PPi + 7,8-dihydropterin-6-ylmethyl-4-(B-D-ribofuranosyl) aminobenzene 5'-phosphate (rxn10491)